Exome and genome sequencing of nasopharynx cancer identifies NFKB pathway activating mutations
Exome and genome sequencing of nasopharynx cancer identifies NF-κB pathway activating mutations. Yvonne Y Li, et al. Nat Commun. 2017;8:14121. PMC5253631, F8

Key affected pathways, components and inferred functions, are summarized in the main text. The frequency (%) of genetic alterations for NPC tumours are shown. Pathway alterations including homozygous deletions, amplifications and somatic mutations are shown. Activated and inactivated pathways/genes, and activating or inhibitory symbols are based on predicted effects of genome alterations and/or pathway functions.

Possible Homo sapiens genes, matched automatically to the figure's text: HLA-A, HLA-B, TRAF6, PIK3CA, NF1, NRAS, KRAS, TRAF3, PTEN, NLRC5, MTOR, CYLD, CDKN2A, CCND1, NFKBIA, EP300, MSH6, IKBKE, MED12L, FBXW7, TP53, MLH1
